Organism: Shewanella sp. (strain ANA-3)

Member: Glycerol-3-phosphate dehydrogenase [NAD(P)+], gene gpsA (Shewana3_0054), UniProt A0KR80, EC 1.1.1.94
  dihydroxyacetone phosphate + NADH + H(+) => sn-glycerol 3-phosphate + NAD(+) [RHEA:11092]
  dihydroxyacetone phosphate + NADPH + H(+) => sn-glycerol 3-phosphate + NADP(+) [RHEA:11096]
  Location: Cytoplasm
  Function: Catalyzes the reduction of the glycolytic intermediate dihydroxyacetone phosphate (DHAP) to sn-glycerol 3-phosphate (G3P), the key precursor for phospholipid synthesis.
  Evidence for the pathway: by sequence model

Pathway: glycerophospholipid metabolism (membrane lipid metabolism) in Shewanella sp. (strain ANA-3).
